Pathway: chorismate biosynthesis
Organism: Rhodospirillum centenum (strain ATCC 51521 / SW)

Class: Metabolic intermediate biosynthesis

Sub-pathway: chorismate from D-erythrose 4-phosphate and phosphoenolpyruvate
Step 7 of 7: Chorismate synthase, gene aroC (RC1_0576), UniProt B6IRC6, EC 4.2.3.5
  5-O-(1-carboxyvinyl)-3-phosphoshikimate = chorismate + phosphate [RHEA:21020]
  Cofactors: FMNH2
  Evidence for the pathway: by sequence model
